Caption: Metabolic pathway of branched-chain amino acids degradation. In MSUD, the degradation of the essential branched-chain amino acids leucine, valine and isoleucine and their derived 2-ketoacids is impaired because of deficiency of BCKAD. Alloisoleucine which is a by-product of isoleucine transaminatione significantly elevated
Paper: Clinical and Biochemical Profiles of Maple Syrup Urine Disease in Malaysian Children. Z Md. Yunus, et al. JIMD Rep. 2012;5:99-107. PMC3509910, F1
Pathway figure: Metabolic pathway of branched-chain amino acids degradation
